Reaction class: C1c-C2b:O1a-*:C1b+C1c-C1b+C2y; C1c-C2y:O1a+*-*+S2x:C1c+C5a-C2b+C2y; C5a-C2y:O5a+*-*+N2x:C1a+C1c-C1a+C2y
KEGG reaction class RC03096 (atom-type changes at the reaction centre, the different atoms and the matched atoms)

Substrate-product pairs
  1-Deoxy-D-xylulose 5-phosphate / 2-[(2R,5Z)-2-Carboxy-4-methylthiazol-5(2H)-ylidene]ethyl phosphate

Reactions
  1-Deoxy-D-xylulose 5-phosphate + Iminoglycine + Thiocarboxy-[sulfur-carrier protein] <=> 2-[(2R,5Z)-2-Carboxy-4-methylthiazol-5(2H)-ylidene]ethyl phosphate + Sulfur-carrier protein + 2 H2O (R10247)

Pathways
  Thiamine metabolism (rn00730)
  Metabolic pathways (rn01100)
  Biosynthesis of cofactors (rn01240)

Orthologs
  thiazole synthase [EC:2.8.1.10] (K03149)
